Pathway figure: Potential Advantage of Targeting Both PD-L1/PD-L2/PD-1 and IL-10–IL-10R Pathways in Acute Myeloid Leukemia
Paper: The Potential Advantage of Targeting Both PD-L1/PD-L2/PD-1 and IL-10–IL-10R Pathways in Acute Myeloid Leukemia. Laura Jimbu, et al. Pharmaceuticals (Basel). 2021 Nov;14(11):1105. PMC8620891, F1

Caption: PD-1–PD-L1/2 pathway mechanism in cancer and under physiologic conditions.
